Organism: Arabidopsis thaliana
EC: 1.14.-.-

Function
Involved in the metabolism of aromatic oximes. Catalyzes the oxime metabolizing step in indole glucosinolate biosynthesis by converting indole-3-acetaldoxime into indole-3-S-alkyl-thiohydroximate. Probably required for glucosinolate activation in response to pathogens. Functions in auxin homeostasis because indole-3-acetaldoxime also serves as a precursor for auxin biosynthesis.

Reactions catalysed
(Z)-indol-3-ylacetaldoxime + NADP => Hydrogen Ion + NADPH + indole-3-acetonitrile oxide

Enzyme or complex: Cytochrome P450 83B1 (CYP83B1, UniProt O65782)